Glutathione biosynthesis in Xanthomonas campestris pv. campestris (strain ATCC 33913 / DSM 3586 / NCPPB 528 / LMG 568 / P 25)

Class: Sulfur metabolism

Sub-pathway: glutathione from L-cysteine and L-glutamate
Step 2 of 2: Glutathione synthetase, gene gshB (XCC2926), UniProt Q8P6P1, EC 6.3.2.3
  gamma-L-glutamyl-L-cysteine + glycine + ATP = glutathione + ADP + phosphate + H(+) [RHEA:13557]
  Cofactors: Mg(2+), Mn(2+)
  Evidence for the pathway: by sequence model
